4,4'-bisphenol F
Homo sapiens, Comparative Toxicogenomics Database, MeSH C008745

4,4'-bisphenol F results in increased expression of mRNA:
- ACADL, ACADM, FASN, PPARA (PMID 32763284)
- ESR1, ESR2 (PMID 18973785)

4,4'-bisphenol F results in increased expression of protein:
- CCND1, ESR1, GPER1, MYC (PMID 30195206)
- PGR (PMID 9449681)

4,4'-bisphenol F results in decreased expression of mRNA:
- CYP11B1, CYP11B2, CYP17A1, CYP21A2, HSD3B2 (PMID 26751127)

4,4'-bisphenol F results in increased activity of protein:
- ESR1, ESR2 (PMID 30582956)
- AHR (PMID 24563381)

4,4'-bisphenol F results in decreased activity of protein:
- AR (PMID 15110108)
- CAT (PMID 28259788)

4,4'-bisphenol F binds to protein:
- THRA, THRB (PMID 29146198)

4,4'-bisphenol F results in decreased secretion of protein:
- IL22 (PMID 32911021)

Interactions in context:
- 4,4'-bisphenol F inhibits the reaction [Dihydrotestosterone binds to and results in increased activity of AR protein] (PMID 27561732)
- 4,4'-bisphenol F inhibits the reaction [Dihydrotestosterone results in increased activity of AR protein] (PMID 30582956)
- 4,4'-bisphenol F inhibits the reaction [Dihydrotestosterone results in increased expression of AR mRNA] (PMID 18973785)
- 4,4'-bisphenol F inhibits the reaction [Testosterone binds to and results in increased activity of AR protein] (PMID 29392883)
- 4,4'-bisphenol F inhibits the reaction [Testosterone results in increased activity of AR protein] (PMID 25576683)
- CYP1A2 protein results in increased glutathionylation of 4,4'-bisphenol F (PMID 23470418)
- CYP1A2 protein results in increased hydroxylation of 4,4'-bisphenol F (PMID 23470418)
- CYP2C19 protein results in increased glutathionylation of 4,4'-bisphenol F (PMID 23470418)
- CYP2C19 protein results in increased glutathionylation of 4,4'-bisphenol F metabolite (PMID 23470418)
- CYP2C19 protein results in increased hydroxylation of 4,4'-bisphenol F (PMID 23470418)
- CYP2C8 protein results in increased glutathionylation of 4,4'-bisphenol F (PMID 23470418)
- CYP2C8 protein results in increased hydroxylation of 4,4'-bisphenol F (PMID 23470418)
- CYP2C9 protein results in increased glutathionylation of 4,4'-bisphenol F (PMID 23470418)
- CYP2C9 protein results in increased glutathionylation of 4,4'-bisphenol F metabolite (PMID 23470418)
- CYP2C9 protein results in increased hydroxylation of 4,4'-bisphenol F (PMID 23470418)
- CYP2E1 protein results in increased glutathionylation of 4,4'-bisphenol F metabolite (PMID 23470418)
- CYP2E1 protein results in increased hydroxylation of 4,4'-bisphenol F (PMID 23470418)
- CYP3A4 protein results in increased glutathionylation of 4,4'-bisphenol F (PMID 23470418)
- CYP3A4 protein results in increased hydroxylation of 4,4'-bisphenol F (PMID 23470418)
- 4,4'-bisphenol F binds to and results in increased activity of ESR1 protein (PMID 15110108, 29392883)
- 4,4'-bisphenol F inhibits the reaction [Estradiol binds to ESR1 protein] (PMID 31195007)
- 4-(6-bromo-1,3-benzodioxol-5-yl)-3a,4,5,9b-3H-cyclopenta(c)quinoline inhibits the reaction [4,4'-bisphenol F results in increased expression of ESR1 protein] (PMID 30195206)
- Fulvestrant inhibits the reaction [4,4'-bisphenol F results in increased activity of ESR1 protein] (PMID 31388671)
- Fulvestrant inhibits the reaction [4,4'-bisphenol F results in increased expression of ESR1 protein] (PMID 30195206)
- 4,4'-bisphenol F inhibits the reaction [Estradiol binds to ESR2 protein] (PMID 31195007)
- 4,4'-bisphenol F inhibits the reaction [bisphenol A binds to ESRRG protein] (PMID 31195007)
- 4-(6-bromo-1,3-benzodioxol-5-yl)-3a,4,5,9b-3H-cyclopenta(c)quinoline inhibits the reaction [4,4'-bisphenol F results in increased expression of GPER1 protein] (PMID 30195206)
- Fulvestrant inhibits the reaction [4,4'-bisphenol F results in increased expression of GPER1 protein] (PMID 30195206)
- 4,4'-bisphenol F promotes the reaction [NCOA2 protein binds to THRB protein] (PMID 29146198)
- 4,4'-bisphenol F binds to and results in increased activity of NR1I3 protein alternative form (PMID 20869355)
- PK 11195 results in decreased susceptibility to [4,4'-bisphenol F binds to and results in increased activity of NR1I3 protein alternative form] (PMID 20869355)
- 4,4'-bisphenol F inhibits the reaction [Dexamethasone binds to NR3C1 protein] (PMID 28078411)
- 4,4'-bisphenol F inhibits the reaction [Dexamethasone results in increased activity of NR3C1 protein] (PMID 25576683)
- 4,4'-bisphenol F inhibits the reaction [Rosiglitazone results in increased activity of PPARG protein] (PMID 30138673)
- 4,4'-bisphenol F inhibits the reaction [Triiodothyronine binds to THRA protein] (PMID 29146198)
- 4,4'-bisphenol F inhibits the reaction [Triiodothyronine binds to THRB protein] (PMID 29146198)

Effects on cell and tissue processes:
- 4,4'-bisphenol F results in increased activation of protein kinase B activity, in MCF-7 Cells (PMID 30195206)
- 4-(6-bromo-1,3-benzodioxol-5-yl)-3a,4,5,9b-3H-cyclopenta(c)quinoline inhibits the reaction [4,4'-bisphenol F results in increased activation of protein kinase B activity], in MCF-7 Cells (PMID 30195206)
- Fulvestrant inhibits the reaction [4,4'-bisphenol F results in increased activation of protein kinase B activity], in MCF-7 Cells (PMID 30195206)
- GPER1 protein promotes the reaction [4,4'-bisphenol F results in increased activation of protein kinase B activity], in MCF-7 Cells (PMID 30195206)
- 4,4'-bisphenol F results in increased estrogen metabolic process, in Cell Line, Tumor (PMID 24563381)
- 4,4'-bisphenol F results in increased glutathione metabolic process, in Erythrocytes (PMID 28259788)
- [4,4'-bisphenol F results in increased glutathione metabolic process] which results in decreased abundance of Glutathione, in Erythrocytes (PMID 28259788)
- 4,4'-bisphenol F results in increased lipid droplet formation, in Hep G2 Cells (PMID 32763284)
- 4,4'-bisphenol F results in increased lipid oxidation, in Erythrocytes (PMID 28259788)
- [4,4'-bisphenol F results in increased lipid oxidation] which results in increased abundance of Thiobarbituric Acid Reactive Substances, in Erythrocytes (PMID 28259788)
- 4,4'-bisphenol F results in increased negative regulation of cell population proliferation, in Hep G2 Cells (PMID 32763284)
- 4,4'-bisphenol F results in increased negative regulation of cell population proliferation, in MCF-7 Cells (PMID 36534918)
- 4,4'-bisphenol F results in increased positive regulation of cell population proliferation, in MCF-7 Cells (PMID 30195206)
- 4-(6-bromo-1,3-benzodioxol-5-yl)-3a,4,5,9b-3H-cyclopenta(c)quinoline inhibits the reaction [4,4'-bisphenol F results in increased positive regulation of cell population proliferation], in MCF-7 Cells (PMID 30195206)
- Fulvestrant inhibits the reaction [4,4'-bisphenol F results in increased positive regulation of cell population proliferation], in MCF-7 Cells (PMID 30195206)
- GPER1 protein promotes the reaction [4,4'-bisphenol F results in increased positive regulation of cell population proliferation], in MCF-7 Cells (PMID 30195206)
- MK 2206 inhibits the reaction [4,4'-bisphenol F results in increased positive regulation of cell population proliferation], in MCF-7 Cells (PMID 30195206)
- U 0126 inhibits the reaction [4,4'-bisphenol F results in increased positive regulation of cell population proliferation], in MCF-7 Cells (PMID 30195206)
- Wortmannin inhibits the reaction [4,4'-bisphenol F results in increased positive regulation of cell population proliferation], in MCF-7 Cells (PMID 30195206)
- 4,4'-bisphenol F results in increased positive regulation of centrosome duplication, in Prostate, Cell Line, Tumor (PMID 27998958)
- 4,4'-bisphenol F results in increased positive regulation of cytosolic calcium ion concentration, in MCF-7 Cells (PMID 30195206)
- 4-(6-bromo-1,3-benzodioxol-5-yl)-3a,4,5,9b-3H-cyclopenta(c)quinoline inhibits the reaction [4,4'-bisphenol F results in increased positive regulation of cytosolic calcium ion concentration], in MCF-7 Cells (PMID 30195206)
- Fulvestrant inhibits the reaction [4,4'-bisphenol F results in increased positive regulation of cytosolic calcium ion concentration], in MCF-7 Cells (PMID 30195206)
- 4,4'-bisphenol F results in increased positive regulation of ERK1 and ERK2 cascade, in MCF-7 Cells (PMID 30195206)
- 4-(6-bromo-1,3-benzodioxol-5-yl)-3a,4,5,9b-3H-cyclopenta(c)quinoline inhibits the reaction [4,4'-bisphenol F results in increased positive regulation of ERK1 and ERK2 cascade], in MCF-7 Cells (PMID 30195206)
- Fulvestrant inhibits the reaction [4,4'-bisphenol F results in increased positive regulation of ERK1 and ERK2 cascade], in MCF-7 Cells (PMID 30195206)
- GPER1 protein promotes the reaction [4,4'-bisphenol F results in increased positive regulation of ERK1 and ERK2 cascade], in MCF-7 Cells (PMID 30195206)
- 4,4'-bisphenol F results in decreased positive regulation of glutathione peroxidase activity, in Erythrocytes (PMID 28259788)
- 4,4'-bisphenol F results in increased positive regulation of intracellular estrogen receptor signaling pathway, in Hep G2 Cells (PMID 31388671)
- Fulvestrant inhibits the reaction [4,4'-bisphenol F results in increased positive regulation of intracellular estrogen receptor signaling pathway], in Hep G2 Cells (PMID 31388671)
- 4,4'-bisphenol F results in increased positive regulation of reactive oxygen species biosynthetic process, in MCF-7 Cells (PMID 30195206)
- 4,4'-bisphenol F results in increased positive regulation of reactive oxygen species biosynthetic process, in Erythrocytes (PMID 28259788)
- 4-(6-bromo-1,3-benzodioxol-5-yl)-3a,4,5,9b-3H-cyclopenta(c)quinoline inhibits the reaction [4,4'-bisphenol F results in increased positive regulation of reactive oxygen species biosynthetic process], in MCF-7 Cells (PMID 30195206)
- Fulvestrant inhibits the reaction [4,4'-bisphenol F results in increased positive regulation of reactive oxygen species biosynthetic process], in MCF-7 Cells (PMID 30195206)
- MK 2206 inhibits the reaction [4,4'-bisphenol F results in increased positive regulation of reactive oxygen species biosynthetic process], in MCF-7 Cells (PMID 30195206)
- U 0126 inhibits the reaction [4,4'-bisphenol F results in increased positive regulation of reactive oxygen species biosynthetic process], in MCF-7 Cells (PMID 30195206)
- Wortmannin inhibits the reaction [4,4'-bisphenol F results in increased positive regulation of reactive oxygen species biosynthetic process], in MCF-7 Cells (PMID 30195206)
- 4,4'-bisphenol F results in decreased positive regulation of superoxide dismutase activity, in Erythrocytes (PMID 28259788)
- 4,4'-bisphenol F promotes the reaction [Triiodothyronine results in increased positive regulation of thyroid hormone mediated signaling pathway], in Pituitary Gland, Cell Line, Tumor (PMID 29146198)
- 4,4'-bisphenol F affects steroid metabolic process, in Cell Line, Tumor (PMID 24563381)
- 4,4'-bisphenol F results in decreased T-helper 17 cell differentiation, in Blood, CD4-Positive T-Lymphocytes (PMID 32911021)
